Relations of Homo sapiens LACTB in Comparative Toxicogenomics Database, through Pathway Commons
This database curates links between chemicals and genes. Its gene-to-gene pairs are inferred by rule, often only because both genes are linked to the same chemical, so the cited papers may not show a direct effect.

LACTB has its expression controlled by NOG [PMID 27188386].
LACTB is affected by (-)-epigallocatechin 3-gallate [PMID 22079256]; 17beta-estradiol [PMID 19167446, 22574217]; 2,3,7,8-tetrachlorodibenzodioxine [PMID 21632981, 34747641]; 5-aza-2'-deoxycytidine [PMID 23300844]; Resveratrol [PMID 23557933]; all-trans-retinoic acid [PMID 33167477]; aristolochic acid A [PMID 33212167]; atrazine [PMID 22378314]; avobenzone [PMID 31016361]; belinostat [PMID 26272509, 27188386]; benzo[a]pyrene [PMID 27901495]; cannabidiol [PMID 27714895]; chromium(6+) [PMID 30690063]; cisplatin [PMID 23300844]; coumestrol [PMID 19167446]; crocidolite asbestos [PMID 29523930]; cyclosporin A [PMID 27989131]; dicrotophos [PMID 28302478]; dorsomorphin [PMID 27188386]; entinostat [PMID 26272509, 27188386]; ethanol [PMID 29432896]; ivermectin [PMID 32959892]; lead(0) [PMID 37386098]; mercury dibromide [PMID 27188386]; methyl methanesulfonate [PMID 23649840].
LACTB is affected by methylmercury chloride [PMID 23179753, 27188386]; nickel atom [PMID 24768652, 25583101]; panobinostat [PMID 26272509, 27188386]; paracetamol [PMID 25704631, 33387578]; phenylmercury acetate [PMID 26272509, 27188386]; potassium chromate [PMID 22079256, 22714537]; propanal [PMID 26079696]; quercetin [PMID 21632981]; trichostatin A [PMID 24935251, 26272509, 27188386, 28542535]; valproic acid [PMID 19101580, 19136453, 21427059, 23179753, 24383497, 24935251 and 4 more]; vorinostat [PMID 27188386].